MNXR171892: reaction in the MetaNetX namespace

Reaction: GDP (MNXM1103285) + H(+) (MNXM1) + methyl 8-{[N-acetyl-alpha-neuraminosyl-(2->3)-beta-D-galactosyl-(1->3)-[alpha-L-fucosyl-(1->4)]-N-acetyl-beta-D-glucosaminyl]oxy}nonanoate (MNXM748187) = GDP-beta-L-fucose (MNXM1364176) + methyl 8-{[N-acetyl-alpha-neuraminosyl-(2->3)-beta-D-galactosyl-(1->3)-N-acetyl-beta-D-glucosaminyl]oxy}nonanoate (MNXM748186)
Mass and charge balanced.
Compounds:
- GDP (MNXM1103285; chebi:58189), C10H12N5O11P2, charge -3, SMILES NC1=NC2=C(N=CN2[C@@H]2O[C@H](COP(=O)([O-])OP(=O)([O-])[O-])[C@@H](O)[C@H]2O)C(=O)N1
- H(+) (MNXM1; mnx:PROTON), H, charge 1, SMILES [H+]
- methyl 8-{[N-acetyl-alpha-neuraminosyl-(2->3)-beta-D-galactosyl-(1->3)-[alpha-L-fucosyl-(1->4)]-N-acetyl-beta-D-glucosaminyl]oxy}nonanoate (MNXM748187; chebi:145985), C41H69N2O25, charge -1, SMILES COC(=O)CCCCCCCCO[C@@H]1O[C@H](CO)[C@@H](O[C@@H]2O[C@@H](C)[C@@H](O)[C@@H](O)[C@@H]2O)[C@H](O[C@@H]2O[C@H](CO)[C@H](O)[C@H](O[C@]3(C(=O)[O-])C[C@H](O)[C@@H](NC(C)=O)[C@H]([C@H](O)[C@H](O)CO)O3)[C@H]2O)[C@H]1NC(C)=O
- GDP-beta-L-fucose (MNXM1364176; chebi:57273), C16H23N5O15P2, charge -2, SMILES C[C@@H]1O[C@H](OP(=O)([O-])OP(=O)([O-])OC[C@H]2O[C@@H](N3C=NC4=C3N=C(N)NC4=O)[C@H](O)[C@@H]2O)[C@@H](O)[C@H](O)[C@@H]1O
- methyl 8-{[N-acetyl-alpha-neuraminosyl-(2->3)-beta-D-galactosyl-(1->3)-N-acetyl-beta-D-glucosaminyl]oxy}nonanoate (MNXM748186; chebi:145984), C35H59N2O21, charge -1, SMILES COC(=O)CCCCCCCCO[C@@H]1O[C@H](CO)[C@@H](O)[C@H](O[C@@H]2O[C@H](CO)[C@H](O)[C@H](O[C@]3(C(=O)[O-])C[C@H](O)[C@@H](NC(C)=O)[C@H]([C@H](O)[C@H](O)CO)O3)[C@H]2O)[C@H]1NC(C)=O

The same reaction in each source database:
- Rhea 62856: methyl 8-{[N-acetyl-alpha-neuraminosyl-(2->3)-beta-D-galactosyl-(1->3)-N-acetyl-beta-D-glucosaminyl]oxy}nonanoate + GDP-beta-L-fucose = methyl 8-{[N-acetyl-alpha-neuraminosyl-(2->3)-beta-D-galactosyl-(1->3)-[alpha-L-fucosyl-(1->4)]-N-acetyl-beta-D-glucosaminyl]oxy}nonanoate + GDP + H(+)
